# Small conductance calcium-activated potassium channel protein 2 (gene KCNN2, UniProt Q9H2S1, HMDBP07758, locus 5q22.3); also called KCa2.2, SK2, SKCa 2, SKCa2

Organism: Homo sapiens
Location: Membrane; Multi-pass membrane protein
General function: Involved in calmodulin binding
Specific function: Forms a voltage-independent potassium channel activated by intracellular calcium. Activation is followed by membrane hyperpolarization. Thought to regulate neuronal excitability by contributing to the slow component of synaptic afterhyperpolarization. The channel is blocked by apamin
Domains: Ion_trans_2 (PF07885), CaMBD (PF02888), SK_channel (PF03530)

## Associated metabolites
Calcium; Miconazole (PMID 8760033, 1376313)

## Gene Ontology
Component: cell part; membrane; membrane part; intrinsic to membrane; integral to membrane
Function: small conductance calcium-activated potassium channel activity; binding; calcium-activated potassium channel activity; calcium activated cation channel activity; cation channel activity; ion channel activity; ion transmembrane transporter activity; substrate-specific transmembrane transporter activity; transmembrane transporter activity; calmodulin binding; transporter activity; protein binding
Process: cation transport; ion transport; transport; monovalent inorganic cation transport; potassium ion transport; establishment of localization

## References
PMID 14702039, PMID 15489334, PMID 10991935